Ornithine carbamoyltransferase chain I (argI, b4254, UniProt P04391); also called OTCase-1

Organism: Escherichia coli K-12 MG1655
EC: 2.1.3.3
Location: Cytoplasm (Probable)
General function: Involved in carboxyl- or carbamoyltransferase activity
Specific function: Carbamoyl phosphate + L-ornithine = phosphate + L-citrulline

Metabolites:
Carbamoylphosphate; Citrulline; Hydrogen ion; Inorganic phosphate; L-Ornithine; Ornithine; Phosphate

Gene Ontology:
Component: macromolecular complex; ornithine carbamoyltransferase complex; protein complex
Function: amino acid binding; binding; carboxyl- or carbamoyltransferase activity; carboxylic acid binding; catalytic activity; ornithine carbamoyltransferase activity; transferase activity; transferase activity, transferring one-carbon groups
Process: cellular amino acid and derivative metabolic process; cellular amino acid metabolic process; cellular metabolic process; metabolic process

References:
PMID 6369246, PMID 9278503, PMID 7610040, PMID 9275160, PMID 16738553, PMID 9253409, PMID 3072022, PMID 9298646